Organism: Yersinia pestis (strain Pestoides F)

Member: D-alanine--D-alanine ligase, gene ddl (YPDSF_3085), UniProt A4TQ81, EC 6.3.2.4
  2 D-alanine + ATP = D-alanyl-D-alanine + ADP + phosphate + H(+) [RHEA:11224]
  Cofactors: Mg(2+), Mn(2+)
  Location: Cytoplasm
  Evidence for the pathway: by sequence model
Member: Phospho-N-acetylmuramoyl-pentapeptide-transferase, gene mraY (YPDSF_3090), UniProt A4TQ86, EC 2.7.8.13
  UDP-N-acetyl-alpha-D-muramoyl-L-alanyl-gamma-D-glutamyl-meso-2,6-diaminopimeloyl-D-alanyl-D-alanine + di-trans,octa-cis-undecaprenyl phosphate = di-trans,octa-cis-undecaprenyl diphospho-N-acetyl-alpha-D-muramoyl-L-alanyl-D-glutamyl-meso-2,6-diaminopimeloyl-D-alanyl-D-alanine + UMP [RHEA:28386]
  Cofactors: Mg(2+)
  Location: Cell inner membrane; Multi-pass membrane protein
  Function: Catalyzes the initial step of the lipid cycle reactions in the biosynthesis of the cell wall peptidoglycan: transfers peptidoglycan precursor phospho-MurNAc-pentapeptide from UDP-MurNAc-pentapeptide onto the lipid carrier undecaprenyl phosphate, yielding undecaprenyl-pyrophosphoryl-MurNAc-pentapeptide, known as lipid I.
  Evidence for the pathway: by sequence model
Member: Biosynthetic peptidoglycan transglycosylase, gene mtgA (YPDSF_0345), UniProt A4THK0, EC 2.4.99.28
  [GlcNAc-(1->4)-Mur2Ac(oyl-L-Ala-gamma-D-Glu-L-Lys-D-Ala-D-Ala)](n)-di-trans,octa-cis-undecaprenyl diphosphate + beta-D-GlcNAc-(1->4)-Mur2Ac(oyl-L-Ala-gamma-D-Glu-L-Lys-D-Ala-D-Ala)-di-trans,octa-cis-undecaprenyl diphosphate = [GlcNAc-(1->4)-Mur2Ac(oyl-L-Ala-gamma-D-Glu-L-Lys-D-Ala-D-Ala)](n+1)-di-trans,octa-cis-undecaprenyl diphosphate + di-trans,octa-cis-undecaprenyl diphosphate + H(+) [RHEA:23708]
  Location: Cell inner membrane; Single-pass membrane protein
  Evidence for the pathway: by sequence model
Member: UDP-N-acetylglucosamine 1-carboxyvinyltransferase, gene murA (YPDSF_0328), UniProt A4THI5, EC 2.5.1.7
  phosphoenolpyruvate + UDP-N-acetyl-alpha-D-glucosamine = UDP-N-acetyl-3-O-(1-carboxyvinyl)-alpha-D-glucosamine + phosphate [RHEA:18681]
  Location: Cytoplasm
  Function: Cell wall formation. Adds enolpyruvyl to UDP-N-acetylglucosamine.
  Evidence for the pathway: by sequence model
Member: UDP-N-acetylmuramate--L-alanine ligase, gene murC (YPDSF_3086), UniProt A4TQ82, EC 6.3.2.8
  UDP-N-acetyl-alpha-D-muramate + L-alanine + ATP = UDP-N-acetyl-alpha-D-muramoyl-L-alanine + ADP + phosphate + H(+) [RHEA:23372]
  Location: Cytoplasm
  Evidence for the pathway: by sequence model
Member: UDP-N-acetylglucosamine--N-acetylmuramyl-(pentapeptide) pyrophosphoryl-undecaprenol N-acetylglucosamine transferase, gene murG (YPDSF_3087), UniProt A4TQ83, EC 2.4.1.227
  di-trans,octa-cis-undecaprenyl diphospho-N-acetyl-alpha-D-muramoyl-L-alanyl-D-glutamyl-meso-2,6-diaminopimeloyl-D-alanyl-D-alanine + UDP-N-acetyl-alpha-D-glucosamine = di-trans,octa-cis-undecaprenyl diphospho-[N-acetyl-alpha-D-glucosaminyl-(1->4)]-N-acetyl-alpha-D-muramoyl-L-alanyl-D-glutamyl-meso-2,6-diaminopimeloyl-D-alanyl-D-alanine + UDP + H(+) [RHEA:31227]
  Location: Cell inner membrane; Peripheral membrane protein; Cytoplasmic side
  Evidence for the pathway: by sequence model

Pathway: peptidoglycan biosynthesis (cell wall biogenesis) in Yersinia pestis (strain Pestoides F).
